Organism: Shigella sonnei (strain Ss046)

Sub-pathway: lipid IV(A) from (3R)-3-hydroxytetradecanoyl-[acyl-carrier-protein] and UDP-N-acetyl-alpha-D-glucosamine
Step 1 of 6: Acyl-[acyl-carrier-protein]--UDP-N-acetylglucosamine O-acyltransferase, gene lpxA (SSON_0193), UniProt Q3Z5H7, EC 2.3.1.129
  a (3R)-hydroxyacyl-[ACP] + UDP-N-acetyl-alpha-D-glucosamine = a UDP-3-O-[(3R)-3-hydroxyacyl]-N-acetyl-alpha-D-glucosamine + holo-[ACP] [RHEA:67812]
  Location: Cytoplasm
  Function: Involved in the biosynthesis of lipid A, a phosphorylated glycolipid that anchors the lipopolysaccharide to the outer membrane of the cell.
  Evidence for the pathway: by sequence model
Step 2 of 6: UDP-3-O-acyl-N-acetylglucosamine deacetylase, gene lpxC (SSON_0104), UniProt Q3Z5R3, EC 3.5.1.108
  a UDP-3-O-[(3R)-3-hydroxyacyl]-N-acetyl-alpha-D-glucosamine + H2O = a UDP-3-O-[(3R)-3-hydroxyacyl]-alpha-D-glucosamine + acetate [RHEA:67816]
  Cofactors: Zn(2+)
  Evidence for the pathway: by sequence model
Step 3 of 6: UDP-3-O-(3-hydroxymyristoyl)glucosamine N-acyltransferase, gene lpxD (SSON_0191), UniProt Q3Z5H9, EC 2.3.1.191
  a UDP-3-O-[(3R)-3-hydroxyacyl]-alpha-D-glucosamine + a (3R)-hydroxyacyl-[ACP] = a UDP-2-N,3-O-bis[(3R)-3-hydroxyacyl]-alpha-D-glucosamine + holo-[ACP] + H(+) [RHEA:53836]
  UDP-3-O-[(3R)-3-hydroxytetradecanoyl]-alpha-D-glucosamine + (3R)-hydroxytetradecanoyl-[ACP] = UDP-2-N,3-O-bis[(3R)-3-hydroxytetradecanoyl]-alpha-D-glucosamine + holo-[ACP] + H(+) [RHEA:17817]
  Evidence for the pathway: by sequence model
Step 4 of 6: UDP-2,3-diacylglucosamine hydrolase, gene lpxH (SSON_0494), UniProt Q3Z4P3, EC 3.6.1.54
  UDP-2-N,3-O-bis[(3R)-3-hydroxytetradecanoyl]-alpha-D-glucosamine + H2O = 2-N,3-O-bis[(3R)-3-hydroxytetradecanoyl]-alpha-D-glucosaminyl 1-phosphate + UMP + 2 H(+) [RHEA:25213]
  Cofactors: Mn(2+)
  Location: Cell inner membrane; Peripheral membrane protein; Cytoplasmic side
  Evidence for the pathway: by sequence model
Step 5 of 6: Lipid-A-disaccharide synthase, gene lpxB (SSON_0194), UniProt Q3Z5H6, EC 2.4.1.182
  2-N,3-O-bis[(3R)-3-hydroxytetradecanoyl]-alpha-D-glucosaminyl 1-phosphate + UDP-2-N,3-O-bis[(3R)-3-hydroxytetradecanoyl]-alpha-D-glucosamine = lipid A disaccharide (E. coli) + UDP + H(+) [RHEA:22668]
  a lipid X + a UDP-2-N,3-O-bis[(3R)-3-hydroxyacyl]-alpha-D-glucosamine = a lipid A disaccharide + UDP + H(+) [RHEA:67828]
  Evidence for the pathway: by sequence model
Step 6 of 6: Tetraacyldisaccharide 4'-kinase, gene lpxK (SSON_0917), UniProt Q3Z3K6, EC 2.7.1.130
  a lipid A disaccharide + ATP = a lipid IVA + ADP + H(+) [RHEA:67840]
  Function: Transfers the gamma-phosphate of ATP to the 4'-position of a tetraacyldisaccharide 1-phosphate intermediate (termed DS-1-P) to form tetraacyldisaccharide 1,4'-bis-phosphate (lipid IVA).
  Evidence for the pathway: by sequence model

Pathway: lipid IV(A) biosynthesis (glycolipid biosynthesis) in Shigella sonnei (strain Ss046).
